MNXR170128: D-aminoacyl-tRNA deacylase

Reaction: glycyl-tRNA(Ala) + H2O = tRNA(Ala) + glycine
Not balanced or not checked.
EC numbers: 3.1.1.96 (D-aminoacyl-tRNA deacylase)

The same reaction in each source database:
- Rhea 53744: glycyl-tRNA(Ala) + H2O = tRNA(Ala) + glycine + H(+)
